A compound

## Properties
- Formula: C12H20O10
- Exact mass: 324.1056
- Mol weight: 324.28

## Reactions
- this compound + H2O <=> Inulobiose (R03685, EC 4.2.1.179)
- this compound + H2O <=> Inulobiose (R06161, EC 4.2.1.179)

Name of this compound: Bis-D-fructose 2',1:2,1'-dianhydride
KEGG compound C04333
Also called: Difructose anhydride I

## Cross-references
- CAS: 3568-49-8
- PubChem: 6984
- ChEBI: 17618
- NIKKAJI: J2.750.004H
